Organism: Homo sapiens

Regulation collected from pathway and interaction resources:
- AR (Androgen receptor) regulates transcription of [this gene product] [HTRIdb; PMID 20610535]
- Binding partners, no direction known: PBX2 [HPRD, SPIKE; PMID 14667819, 17145710]

Intercellular roles and location: intracellular, receptor, transmembrane

Target: ZDHHC7
Identifier: Q9NXF8
Protein name: Palmitoyltransferase ZDHHC7